New 1,2,3-Triazole-Coumarin-Glycoside Hybrids and Their 1,2,4-Triazolyl Thioglycoside Analogs Targeting Mitochondria Apoptotic Pathway: Synthesis, Anticancer Activity and Docking Simulation
New 1,2,3-Triazole-Coumarin-Glycoside Hybrids and Their 1,2,4-Triazolyl Thioglycoside Analogs Targeting Mitochondria Apoptotic Pathway: Synthesis, Anticancer Activity and Docking Simulation. Wael A. El-Sayed, et al. Molecules. 2022 Sep;27(17):5688. PMC9458111, F6a

(A,B) views illustrate the 2D binding features of the coumarin targets, 8 and 10, while (C) view illustrates the 3D superimposition between original ligand erlotinib (red), 8 (green) and 10 (yellow) within the active site of EGFR (PDB code: 1M17), respectively.

Possible Homo sapiens genes, matched automatically to the figure's text: SI
